Cadmium Chloride (part 19 of 32)
Mus musculus, Comparative Toxicogenomics Database, MeSH D019256

- [Cadmium Chloride results in increased abundance of Cadmium] which results in decreased expression of PAWR mRNA (PMID 37236586)
- [Cadmium Chloride results in increased abundance of Cadmium] which results in decreased expression of PAXBP1 mRNA (PMID 37236586)
- [Cadmium Chloride results in increased abundance of Cadmium] which results in decreased expression of PAXIP1 mRNA (PMID 37236586)
- [Cadmium Chloride results in increased abundance of Cadmium] which results in decreased expression of PAXX mRNA (PMID 37236586)
- [Cadmium Chloride results in increased abundance of Cadmium] which results in increased expression of PBDC1 mRNA (PMID 37236586)
- [Cadmium Chloride results in increased abundance of Cadmium] which results in decreased expression of PBX3 mRNA (PMID 37236586)
- [Cadmium Chloride results in increased abundance of Cadmium] which affects the expression of PCBP2 mRNA (PMID 28111341)
- [Methylnitronitrosoguanidine co-treated with Cadmium Chloride] results in increased expression of PCBP2 mRNA (PMID 19840844)
- [Cadmium Chloride results in increased abundance of Cadmium] which results in increased expression of PCCA mRNA (PMID 37236586)
- [Cadmium Chloride results in increased abundance of Cadmium] which results in increased expression of PCDH10 mRNA (PMID 28111341)
- [Cadmium Chloride results in increased abundance of Cadmium] which results in increased expression of PCDH8 mRNA (PMID 28111341)
- [Cadmium Chloride results in increased abundance of Cadmium] which results in decreased expression of PCDHB18 mRNA (PMID 37236586)
- [Cadmium Chloride results in increased abundance of Cadmium] which results in increased expression of PCDHB22 mRNA (PMID 37236586)
- [Cadmium Chloride results in increased abundance of Cadmium] which results in increased expression of PCED1A mRNA (PMID 37236586)
- [Cadmium Chloride results in increased abundance of Cadmium] which results in decreased expression of PCGF6 mRNA (PMID 37236586)
- [Cadmium Chloride results in increased abundance of Cadmium] which results in decreased expression of PCID2 mRNA (PMID 37236586)
- [Cadmium Chloride results in increased abundance of Cadmium] which results in increased expression of PCK1 mRNA (PMID 38382403)
- [Cadmium Chloride results in increased abundance of Cadmium] which results in decreased expression of PCMT1 mRNA (PMID 37236586)
- [Cadmium Chloride results in increased abundance of Cadmium] which results in increased expression of PCMTD1 mRNA (PMID 37236586)
- Cadmium Chloride inhibits the reaction [Methylnitronitrosoguanidine results in decreased expression of PCNA mRNA] (PMID 11516527)
- Cadmium Chloride promotes the reaction [Methylnitronitrosoguanidine results in increased expression of PCNA protein] (PMID 12135628)
- [Cadmium Chloride results in increased abundance of Cadmium] which results in decreased expression of PCNA mRNA (PMID 37236586)
- [Methylnitronitrosoguanidine co-treated with Cadmium Chloride] results in increased expression of PCNA mRNA (PMID 12135628, 19840844)
- [Tetradecanoylphorbol Acetate co-treated with [Cadmium Chloride results in increased abundance of Cadmium]] affects the expression of PCP4 mRNA (PMID 31904401)
- [Cadmium Chloride results in increased abundance of Cadmium] which results in increased expression of PCSK4 mRNA (PMID 37236586)
- [Cadmium Chloride results in increased abundance of Cadmium] which results in increased expression of PCTP mRNA (PMID 37236586)
- [Cadmium Chloride results in increased abundance of Cadmium] which affects the expression of PCX mRNA (PMID 28111341)
- [Cadmium Chloride results in increased abundance of Cadmium] which results in increased expression of PCX mRNA (PMID 37236586)
- [Cadmium Chloride results in increased abundance of Cadmium] which results in increased expression of PCYOX1 mRNA (PMID 37236586)
- [Cadmium Chloride results in increased abundance of Cadmium] which results in increased expression of PCYT2 mRNA (PMID 37236586)
- [Cadmium Chloride results in increased abundance of Cadmium] which results in increased expression of PDAP1 mRNA (PMID 37236586)
- zinc chloride promotes the reaction [Cadmium Chloride results in increased expression of PDAP1 mRNA] (PMID 16842966)
- [Cadmium Chloride results in increased abundance of Cadmium] which results in decreased expression of PDCD6 mRNA (PMID 37236586)
- [Cadmium Chloride results in increased abundance of Cadmium] which results in decreased expression of PDCD7 mRNA (PMID 37236586)
- [Cadmium Chloride results in increased abundance of Cadmium] which results in decreased expression of PDCL3 mRNA (PMID 37236586)
- [Cadmium Chloride results in increased abundance of Cadmium] which results in decreased expression of PDE1C mRNA (PMID 37325564)
- [Cadmium Chloride results in increased abundance of Cadmium] which results in decreased expression of PDE3A mRNA (PMID 37236586)
- [Cadmium Chloride results in increased abundance of Cadmium] which results in increased expression of PDE3B mRNA (PMID 38382403)
- [Cadmium Chloride results in increased abundance of Cadmium] which affects the expression of PDE7A mRNA (PMID 28111341)
- [Cadmium Chloride results in increased abundance of Cadmium] which results in decreased expression of PDE7B mRNA (PMID 37236586)
- [Cadmium Chloride results in increased abundance of Cadmium] which results in decreased expression of PDGFB mRNA (PMID 32917723)
- [Cadmium Chloride results in increased abundance of Cadmium] which results in decreased expression of PDGFC mRNA (PMID 37236586, 37325564)
- [Methylnitronitrosoguanidine co-treated with Cadmium Chloride] results in decreased expression of PDGFRA mRNA (PMID 19840844)
- [Cadmium Chloride results in increased abundance of Cadmium] which results in increased expression of PDGFRB mRNA (PMID 37325564)
- [Cadmium Chloride results in increased abundance of Cadmium] which results in increased oxidation of PDHA1 protein (PMID 30529385)
- [Cadmium Chloride results in increased abundance of Cadmium] which results in decreased expression of PDIA3 mRNA (PMID 37236586)
- [Methylnitronitrosoguanidine co-treated with Cadmium Chloride] results in increased expression of PDIA3 mRNA (PMID 19840844)
- [Cadmium Chloride results in increased abundance of Cadmium] which results in decreased expression of PDIA6 mRNA (PMID 37236586)
- [Cadmium Chloride results in increased abundance of Cadmium] which results in increased expression of PDIK1L mRNA (PMID 37236586)
- [Cadmium Chloride results in increased abundance of Cadmium] which results in decreased expression of PDK4 mRNA (PMID 37236586)
- [Cadmium Chloride results in increased abundance of Cadmium] which results in decreased expression of PDXK mRNA (PMID 37325564)
- [Cadmium Chloride results in increased abundance of Cadmium] which results in decreased expression of PDZD8 mRNA (PMID 37236586)
- [Cadmium Chloride results in increased abundance of Cadmium] which results in increased expression of PDZK1 mRNA (PMID 37236586)
- [Cadmium Chloride results in increased abundance of Cadmium] which results in increased expression of PEBP1 mRNA (PMID 37236586)
- [Cadmium Chloride results in increased abundance of Cadmium] which results in increased expression of PECR mRNA (PMID 37236586)
- [Cadmium Chloride results in increased abundance of Cadmium] which results in decreased expression of PEG10 mRNA (PMID 37236586)
- [Cadmium Chloride results in increased abundance of Cadmium] which results in decreased expression of PEG3 mRNA (PMID 37325564)
- [Cadmium Chloride results in increased abundance of Cadmium] which results in decreased expression of PELI1 mRNA (PMID 37236586)
- [Cadmium Chloride results in increased abundance of Cadmium] which results in increased expression of PER1 mRNA (PMID 37236586)
- [Cadmium Chloride results in increased abundance of Cadmium] which results in increased expression of PER2 mRNA (PMID 37236586)
- [Cadmium Chloride results in increased abundance of Cadmium] which results in increased expression of PER3 mRNA (PMID 37236586)
- [Cadmium Chloride results in increased abundance of Cadmium] which results in decreased expression of PEX11A mRNA (PMID 37236586)
- [Cadmium Chloride results in increased abundance of Cadmium] which results in increased expression of PEX13 mRNA (PMID 37325564)
- [Cadmium Chloride results in increased abundance of Cadmium] which results in increased expression of PEX26 mRNA (PMID 37236586)
- [Cadmium Chloride results in increased abundance of Cadmium] which results in increased expression of PEX3 mRNA (PMID 37325564)
- [Cadmium Chloride results in increased abundance of Cadmium] which results in increased expression of PFDN1 mRNA (PMID 37236586, 37325564)
- [Cadmium Chloride results in increased abundance of Cadmium] which affects the expression of PFKFB1 mRNA (PMID 37236586)
- [Cadmium Chloride results in increased abundance of Cadmium] which affects the expression of PFKFB2 mRNA (PMID 37236586)
- [Cadmium Chloride results in increased abundance of Cadmium] which results in increased expression of PFKFB3 mRNA (PMID 37236586)
- [Cadmium Chloride results in increased abundance of Cadmium] which results in increased expression of PFKFB3 protein (PMID 32917723)
- [Cadmium Chloride results in increased abundance of Cadmium] which results in decreased expression of PFKL mRNA (PMID 37236586)
- [Cadmium Chloride results in increased abundance of Cadmium] which results in increased expression of PFKM mRNA (PMID 32917723)
- [Cadmium Chloride results in increased abundance of Cadmium] which results in decreased expression of PFKP mRNA (PMID 37236586)
- [Cadmium Chloride results in increased abundance of Cadmium] which results in decreased expression of PGA5 mRNA (PMID 37325564)
- [Cadmium Chloride results in increased abundance of Cadmium] which results in increased expression of PGAM5 mRNA (PMID 37325564)
- [Cadmium Chloride results in increased abundance of Cadmium] which results in increased expression of PGAP4 mRNA (PMID 37236586)
- [Cadmium Chloride results in increased abundance of Cadmium] which results in increased expression of PGCKA1 mRNA (PMID 37236586)
- [Cadmium Chloride results in increased abundance of Cadmium] which results in decreased expression of PGF mRNA (PMID 29373603)
- [Cadmium Chloride results in increased abundance of Cadmium] which results in increased expression of PGGHG mRNA (PMID 37236586)
- [Cadmium Chloride results in increased abundance of Cadmium] which results in decreased expression of PGGT1B mRNA (PMID 37236586)
- [Cadmium Chloride results in increased abundance of Cadmium] which affects the expression of PGLS mRNA (PMID 37236586)
- [Cadmium Chloride results in increased abundance of Cadmium] which results in increased expression of PGM5 mRNA (PMID 37236586)
- [Cadmium Chloride results in increased abundance of Cadmium] which results in decreased expression of PGPEP1 mRNA (PMID 28111341)
- [Cadmium Chloride results in increased abundance of Cadmium] which results in increased expression of PGR mRNA (PMID 37325564)
- [Cadmium Chloride results in increased abundance of Cadmium] which results in increased expression of PHACTR4 mRNA (PMID 28111341)
- [Cadmium Chloride results in increased abundance of Cadmium] which results in increased expression of PHAX mRNA (PMID 28111341)
- [Cadmium Chloride results in increased abundance of Cadmium] which results in increased expression of PHC1 mRNA (PMID 28111341)
- [Cadmium Chloride results in increased abundance of Cadmium] which results in decreased expression of PHC3 mRNA (PMID 37236586)
- [Cadmium Chloride results in increased abundance of Cadmium] which results in increased expression of PHC3 mRNA (PMID 28111341)
- [Cadmium Chloride results in increased abundance of Cadmium] which results in decreased expression of PHF1 mRNA (PMID 37325564)
- [Cadmium Chloride results in increased abundance of Cadmium] which results in decreased expression of PHF13 mRNA (PMID 37236586)
- [Cadmium Chloride results in increased abundance of Cadmium] which results in increased expression of PHF19 mRNA (PMID 37236586)
- [Cadmium Chloride results in increased abundance of Cadmium] which results in decreased expression of PHF20L1 mRNA (PMID 37236586)
- [Cadmium Chloride results in increased abundance of Cadmium] which results in increased expression of PHF23 mRNA (PMID 37236586)
- [Cadmium Chloride results in increased abundance of Cadmium] which results in increased expression of PHF6 mRNA (PMID 37236586)
- [Cadmium Chloride results in increased abundance of Cadmium] which results in decreased expression of PHKA1 mRNA (PMID 37236586)
- [Cadmium Chloride results in increased abundance of Cadmium] which results in increased expression of PHKA2 mRNA (PMID 37236586)
- [Cadmium Chloride results in increased abundance of Cadmium] which results in decreased expression of PHLDA1 mRNA (PMID 37325564)
- [Cadmium Chloride results in increased abundance of Cadmium] which results in increased expression of PHLDA1 mRNA (PMID 37236586)
- [Cadmium Chloride results in increased abundance of Cadmium] which results in increased expression of PHLDA2 mRNA (PMID 35770551)
- [Cadmium Chloride results in increased abundance of Cadmium] which results in increased expression of PHLDB1 mRNA (PMID 37325564)
- [Cadmium Chloride results in increased abundance of Cadmium] which results in decreased expression of PHLDB3 mRNA (PMID 37325564)
- [Cadmium Chloride results in increased abundance of Cadmium] which results in decreased expression of PHLPP2 mRNA (PMID 37236586)
- [Cadmium Chloride results in increased abundance of Cadmium] which results in decreased expression of PHOSPHO1 mRNA (PMID 37236586)
- [Cadmium Chloride results in increased abundance of Cadmium] which results in decreased expression of PHOSPHO2 mRNA (PMID 37236586)
- [Cadmium Chloride results in increased abundance of Cadmium] which results in increased expression of PHOSPHO2 mRNA (PMID 37325564)
- [Cadmium Chloride results in increased abundance of Cadmium] which affects the expression of PHTF1 mRNA (PMID 28111341)
- [Cadmium Chloride results in increased abundance of Cadmium] which results in increased expression of PHYHIPL mRNA (PMID 28111341)
- [Cadmium Chloride results in increased abundance of Cadmium] which results in increased expression of PHYKPL mRNA (PMID 37236586)
- [Cadmium Chloride results in increased abundance of Cadmium] which results in decreased expression of PIAS2 mRNA (PMID 37236586)
- [Cadmium Chloride results in increased abundance of Cadmium] which results in increased expression of PIAS2 mRNA (PMID 28111341)
- [Cadmium Chloride results in increased abundance of Cadmium] which results in decreased expression of PID1 mRNA (PMID 37236586)
- [Cadmium Chloride results in increased abundance of Cadmium] which results in increased expression of PIEZO1 mRNA (PMID 37236586)
- [Cadmium Chloride results in increased abundance of Cadmium] which results in decreased expression of PIGA mRNA (PMID 37236586)
- [Cadmium Chloride results in increased abundance of Cadmium] which results in decreased expression of PIGM mRNA (PMID 37236586)
- [Cadmium Chloride results in increased abundance of Cadmium] which results in increased expression of PIGM mRNA (PMID 37325564)
- [Cadmium Chloride results in increased abundance of Cadmium] which results in increased expression of PIGP mRNA (PMID 37236586)
- [Cadmium Chloride results in increased abundance of Cadmium] which results in increased expression of PIGR mRNA (PMID 28111341)
- [Cadmium Chloride results in increased abundance of Cadmium] which results in increased expression of PIGT mRNA (PMID 28111341)
- [Cadmium Chloride results in increased abundance of Cadmium] which results in increased expression of PIGU mRNA (PMID 37236586)
- [Cadmium Chloride results in increased abundance of Cadmium] which results in decreased expression of PIK3AP1 mRNA (PMID 31614173)
- [Cadmium Chloride results in increased abundance of Cadmium] which results in decreased expression of PIK3R4 mRNA (PMID 37236586)
- 3-(2,4-dichloro-5-methoxyphenyl)-2-sulfanyl-4(3H)-quinazolinone inhibits the reaction [[Cadmium Chloride results in increased abundance of Cadmium] which results in increased expression of PINK1 protein] (PMID 34952138)
- [Cadmium Chloride results in increased abundance of Cadmium] which results in increased expression of PINK1 protein (PMID 34952138, 37022104)
- PINK1 protein affects the reaction [[Cadmium Chloride results in increased abundance of Cadmium] which results in increased expression of PRKN protein] (PMID 34952138)
- PINK1 protein affects the reaction [[Cadmium Chloride results in increased abundance of Cadmium] which results in increased expression of SQSTM1 protein] (PMID 34952138)
- [Cadmium Chloride results in increased abundance of Cadmium] which results in decreased expression of PIP4K2B mRNA (PMID 37236586)
- [Cadmium Chloride results in increased abundance of Cadmium] which results in decreased expression of PIP4K2C mRNA (PMID 37236586)
- [Cadmium Chloride results in increased abundance of Cadmium] which results in increased expression of PIP4P2 mRNA (PMID 37236586)
- Cadmium Chloride deficiency affects the reaction [Cadmium Chloride results in increased expression of PIP5K1A mRNA] (PMID 29408670)
- [Cadmium Chloride results in increased abundance of Cadmium] which results in decreased expression of PIP5K1C mRNA (PMID 37236586)
- [Cadmium Chloride results in increased abundance of Cadmium] which results in increased expression of PIRA12 mRNA (PMID 37236586)
- [Cadmium Chloride results in increased abundance of Cadmium] which results in decreased expression of PIRA6 mRNA (PMID 37236586)
- [Cadmium Chloride results in increased abundance of Cadmium] which results in decreased expression of PISD-PS2 mRNA (PMID 37325564)
- [Cadmium Chloride results in increased abundance of Cadmium] which results in increased expression of PITPNA mRNA (PMID 28111341, 37325564)
- [Cadmium Chloride results in increased abundance of Cadmium] which affects the expression of PITPNC1 mRNA (PMID 37236586)
- [Cadmium Chloride results in increased abundance of Cadmium] which results in increased expression of PITPNM1 mRNA (PMID 37236586)
- [Cadmium Chloride results in increased abundance of Cadmium] which results in decreased expression of PITX3 mRNA (PMID 37236586)
- [Cadmium Chloride results in increased abundance of Cadmium] which results in decreased expression of PKD1 mRNA (PMID 37325564)
- [Cadmium Chloride results in increased abundance of Cadmium] which results in increased expression of PKD1L3 mRNA (PMID 28111341)
- [Cadmium Chloride results in increased abundance of Cadmium] which results in increased expression of PKD2 mRNA (PMID 37236586)
- [Cadmium Chloride results in increased abundance of Cadmium] which results in decreased expression of PKDCC mRNA (PMID 37236586)
- [Cadmium Chloride results in increased abundance of Cadmium] which results in increased expression of PKDREJ mRNA (PMID 37236586)
- [Cadmium Chloride results in increased abundance of Cadmium] which affects the expression of PKIG mRNA (PMID 37236586)
- [Cadmium Chloride results in increased abundance of Cadmium] which results in increased expression of PKLR mRNA (PMID 37236586)
- [Cadmium Chloride results in increased abundance of Cadmium] which results in increased expression of PKM mRNA (PMID 32917723)
- [Cadmium Chloride results in increased abundance of Cadmium] which results in increased expression of PKM protein (PMID 34481905)
- [Cadmium Chloride results in increased abundance of Cadmium] which results in decreased expression of PKMYT1 mRNA (PMID 37325564)
- [Cadmium Chloride results in increased abundance of Cadmium] which results in decreased expression of PKN2 mRNA (PMID 37236586)
- [Cadmium Chloride results in increased abundance of Cadmium] which results in increased expression of PKP3 mRNA (PMID 28111341, 37236586)
- [Cadmium Chloride results in increased abundance of Cadmium] which results in increased expression of PLA2G7 mRNA (PMID 37236586)
- [Cadmium Chloride results in increased abundance of Cadmium] which results in increased expression of PLA2R1 mRNA (PMID 37325564)
- [Cadmium Chloride results in increased abundance of Cadmium] which results in decreased expression of PLAA mRNA (PMID 37236586)
- [Cadmium Chloride results in increased abundance of Cadmium] which results in increased expression of PLAAT3 mRNA (PMID 38382403)
- [Cadmium Chloride results in increased abundance of Cadmium] which results in increased expression of PLAC8 mRNA (PMID 37236586)
- [Cadmium Chloride results in increased abundance of Cadmium] which results in increased expression of PLAGL1 mRNA (PMID 36200916)
- [Cadmium Chloride results in increased abundance of Cadmium] which results in increased expression of PLAU mRNA (PMID 37236586)
- [Cadmium Chloride results in increased abundance of Cadmium] which results in increased expression of PLAUR mRNA (PMID 37236586)
- [Cadmium Chloride results in increased abundance of Cadmium] which results in decreased expression of PLBD1 mRNA (PMID 37325564)
- [Cadmium Chloride results in increased abundance of Cadmium] which results in decreased expression of PLD2 mRNA (PMID 37325564)
- [Cadmium Chloride results in increased abundance of Cadmium] which results in increased expression of PLD2 mRNA (PMID 37236586)
- [Cadmium Chloride results in increased abundance of Cadmium] which results in increased expression of PLD4 mRNA (PMID 37236586)
- [Cadmium Chloride results in increased abundance of Cadmium] which results in increased expression of PLD6 mRNA (PMID 28111341)
- [Cadmium Chloride results in increased abundance of Cadmium] which affects the expression of PLEC mRNA (PMID 28111341)
- [Cadmium Chloride results in increased abundance of Cadmium] which results in decreased expression of PLEC mRNA (PMID 37325564)
- [Cadmium Chloride results in increased abundance of Cadmium] which results in decreased expression of PLEKHA1 mRNA (PMID 37236586)
- [Cadmium Chloride results in increased abundance of Cadmium] which results in increased expression of PLEKHA3 mRNA (PMID 28111341)
- [Cadmium Chloride results in increased abundance of Cadmium] which results in increased expression of PLEKHA6 mRNA (PMID 37236586)
- [Cadmium Chloride results in increased abundance of Cadmium] which results in increased expression of PLEKHF1 mRNA (PMID 37236586)
- [Cadmium Chloride results in increased abundance of Cadmium] which affects the expression of PLEKHG3 mRNA (PMID 37236586)
- [Cadmium Chloride results in increased abundance of Cadmium] which results in decreased expression of PLEKHH2 mRNA (PMID 37236586)
- [Cadmium Chloride results in increased abundance of Cadmium] which results in decreased expression of PLEKHH3 mRNA (PMID 37236586)
- [Cadmium Chloride results in increased abundance of Cadmium] which results in decreased expression of PLEKHM2 mRNA (PMID 37236586)
- [Cadmium Chloride results in increased abundance of Cadmium] which results in increased expression of PLEKHO1 mRNA (PMID 37236586)
- [Cadmium Chloride results in increased abundance of Cadmium] which results in increased expression of PLEKHO2 mRNA (PMID 37236586)
- [Cadmium Chloride results in increased abundance of Cadmium] which results in increased expression of PLIN1 mRNA (PMID 38382403)
- [Cadmium Chloride results in increased abundance of Cadmium] which results in decreased expression of PLIN2 mRNA (PMID 33259630, 37236586)
- [Cadmium Chloride results in increased abundance of Cadmium] which results in decreased expression of PLIN4 mRNA (PMID 37236586)
- [Cadmium Chloride results in increased abundance of Cadmium] which results in increased expression of PLIN4 mRNA (PMID 38382403)
- [Cadmium Chloride results in increased abundance of Cadmium] which results in decreased expression of PLIN5 mRNA (PMID 28111341, 37236586)
- [Cadmium Chloride results in increased abundance of Cadmium] which results in increased expression of PLIN5 mRNA (PMID 38382403)
- [Cadmium Chloride results in increased abundance of Cadmium] which results in decreased expression of PLK3 mRNA (PMID 37236586)
- [Cadmium Chloride results in increased abundance of Cadmium] which results in increased expression of PLK4 mRNA (PMID 28111341)
- [Cadmium Chloride results in increased abundance of Cadmium] which results in increased expression of PLN mRNA (PMID 28111341, 37236586)
- [Cadmium Chloride results in increased abundance of Cadmium] which results in increased expression of PLOD1 mRNA (PMID 37236586)
- [Cadmium Chloride results in increased abundance of Cadmium] which results in decreased expression of PLPP1 mRNA (PMID 37236586)
- [Cadmium Chloride results in increased abundance of Cadmium] which results in increased expression of PLPP2 mRNA (PMID 37236586, 37325564)
- [Cadmium Chloride results in increased abundance of Cadmium] which results in increased expression of PLPP5 mRNA (PMID 37236586)
- [Cadmium Chloride results in increased abundance of Cadmium] which results in decreased expression of PLPP6 mRNA (PMID 37236586)
- [Cadmium Chloride results in increased abundance of Cadmium] which results in increased expression of PLPPR3 mRNA (PMID 37236586)
- [Cadmium Chloride results in increased abundance of Cadmium] which results in decreased expression of PLRG1 mRNA (PMID 37236586)
- [Cadmium Chloride results in increased abundance of Cadmium] which results in decreased expression of PLSCR2 mRNA (PMID 37236586)
- [Cadmium Chloride results in increased abundance of Cadmium] which affects the expression of PLSCR3 mRNA (PMID 28111341)
- [Cadmium Chloride results in increased abundance of Cadmium] which results in increased expression of PLTP mRNA (PMID 38382403)
- [Cadmium Chloride results in increased abundance of Cadmium] which results in increased expression of PLXDC2 mRNA (PMID 37236586)
- [Tetradecanoylphorbol Acetate co-treated with [Cadmium Chloride results in increased abundance of Cadmium]] affects the expression of PLXDC2 mRNA (PMID 31904401)
- [Cadmium Chloride results in increased abundance of Cadmium] which results in decreased expression of PLXNA1 mRNA (PMID 37236586)
- [Cadmium Chloride results in increased abundance of Cadmium] which results in decreased expression of PLXNA4 mRNA (PMID 37236586)
- [Cadmium Chloride results in increased abundance of Cadmium] which results in decreased expression of PLXNB2 mRNA (PMID 37325564)
- [Cadmium Chloride results in increased abundance of Cadmium] which results in increased expression of PLXNB2 mRNA (PMID 37236586)
- [Cadmium Chloride results in increased abundance of Cadmium] which results in increased expression of PLXND1 mRNA (PMID 37236586)
- [Cadmium Chloride results in increased abundance of Cadmium] which results in increased expression of PM20D1 mRNA (PMID 37236586)
- [Cadmium Chloride results in increased abundance of Cadmium] which results in increased expression of PMAIP1 mRNA (PMID 31614173)
- [Cadmium Chloride results in increased abundance of Cadmium] which results in increased expression of PML mRNA (PMID 37236586)
- [Cadmium Chloride results in increased abundance of Cadmium] which results in increased expression of PMM2 mRNA (PMID 37325564)
- [Cadmium Chloride results in increased abundance of Cadmium] which results in increased expression of PMPCB mRNA (PMID 37236586)
- [Cadmium Chloride results in increased abundance of Cadmium] which results in decreased expression of PNISR mRNA (PMID 37236586)
- [Cadmium Chloride results in increased abundance of Cadmium] which results in decreased expression of PNKD mRNA (PMID 37236586)
- [Cadmium Chloride results in increased abundance of Cadmium] which results in decreased expression of PNLIP mRNA (PMID 37236586)
- [Cadmium Chloride results in increased abundance of Cadmium] which results in decreased expression of PNLIPRP1 mRNA (PMID 37236586)
- [Cadmium Chloride results in increased abundance of Cadmium] which results in increased expression of PNN mRNA (PMID 37236586)
- [Cadmium Chloride results in increased abundance of Cadmium] which results in decreased expression of PNP mRNA (PMID 37236586)
- [Cadmium Chloride results in increased abundance of Cadmium] which results in increased expression of PNPLA2 mRNA (PMID 38382403)
- [Cadmium Chloride results in increased abundance of Cadmium] which results in decreased expression of PNRC1 mRNA (PMID 37236586, 37325564)
- [Cadmium Chloride results in increased abundance of Cadmium] which results in decreased expression of POC5 mRNA (PMID 37236586)
- [Cadmium Chloride results in increased abundance of Cadmium] which results in decreased expression of PODN mRNA (PMID 28111341)
- [Methylnitronitrosoguanidine co-treated with Cadmium Chloride] results in decreased expression of PODXL mRNA (PMID 19840844)
- [Cadmium Chloride results in increased abundance of Cadmium] which results in decreased expression of POGLUT1 mRNA (PMID 28111341)
- [Cadmium Chloride results in increased abundance of Cadmium] which results in increased expression of POGLUT3 mRNA (PMID 37236586)
- [Cadmium Chloride results in increased abundance of Cadmium] which results in increased expression of POLD1 mRNA (PMID 37236586)
- [Cadmium Chloride results in increased abundance of Cadmium] which results in increased expression of POLE2 mRNA (PMID 37236586)
